DNAH7 (dynein, axonemal, heavy chain 7)
Signalling relations curated in SPIKE. Organism: Homo sapiens.

Interacts with: GABARAPL2 (Y2H) [PMID 17145710, 17353931]